Candidate Homo sapiens genes, from OCR of the figure and alias matching: TLR4, MLKL, HMGB1

Caption: Putative mechanism of necroptosis in the development of intestinal injury following intestinal I/R. In the proposed model, intestinal I/R stimulates the endogenous TNF‐α production and TNFR1 combination, and activation of the downstream RIP1/RIP3‐MLKL signalling pathway, which triggers necroptotic intestinal epithelium death and release of HMGB1 from the nucleus to the cytoplasm, further contributing to the additional loss of functional epithelium and subsequent mucosal barrier dysfunction. Nec‐1 administration reduced the number of necroptotic cells and extracellular HMGB1 level, which decreases the inflammatory drive that both increases TLR4 and RAGE expression and activates the detrimental effect of HMGB1 signalling in intestinal ischaemia.
Paper: Necroptosis is a key mediator of enterocytes loss in intestinal ischaemia/reperfusion injury. Shihong Wen, et al. J Cell Mol Med. 2017 Mar;21(3):432-443. PMC5323854, F7
Pathway figure: Putative mechanism of necroptosis in the development of intestinal injury following intestinal I/R
